MNXR202035: lipopolysaccharide heptosyltransferase III

Reaction: ADP-L-glycero-beta-D-manno-heptose + L-alpha-D-Hep-(1->3)-4-O-phospho-L-alpha-D-Hep-(1->5)-[alpha-Kdo-(2->4)]-alpha-Kdo-(2->6)-lipid A (E. coli) = L-alpha-D-Hep-(1->7)-L-alpha-D-Hep-(1->3)-4-O-phospho-L-alpha-D-Hep-(1->5)-[alpha-Kdo-(2->4)]-alpha-Kdo-(2->6)-lipid A (E. coli) + H(+) + ADP
Mass and charge balanced.
EC numbers: 2.4.99.25 (lipopolysaccharide heptosyltransferase III)

The same reaction in each source database:
- Rhea 74099: L-alpha-D-Hep-(1->3)-4-O-phospho-L-alpha-D-Hep-(1->5)-[alpha-Kdo-(2->4)]-alpha-Kdo-(2->6)-lipid A (E. coli) + ADP-L-glycero-beta-D-manno-heptose = L-alpha-D-Hep-(1->7)-L-alpha-D-Hep-(1->3)-4-O-phospho-L-alpha-D-Hep-(1->5)-[alpha-Kdo-(2->4)]-alpha-Kdo-(2->6)-lipid A (E. coli) + ADP + H(+)
